MNXR162079: Phospholipid: diacylglycerol acyltransferase (16:0/16:0/16:0)

Reaction: 1-18:0-2-lysophosphatidylcholine + Triacylglycerol (16:0/16:0/16:0) = Phosphatidylcholine(18:0/16:0) + 1,2-dihexadecanoyl-sn-glycerol
Not balanced or not checked.
Compounds:
- 1-18:0-2-lysophosphatidylcholine (MNXM1091651; biggM:1agpc180)
- Triacylglycerol (16:0/16:0/16:0) (MNXM1094173; biggM:tag160160160)
- Phosphatidylcholine(18:0/16:0) (MNXM1093749; biggM:pc180160)
- 1,2-dihexadecanoyl-sn-glycerol (MNXM3132; chebi:82929), C35H68O5, charge 0, SMILES CCCCCCCCCCCCCCCC(=O)OC[C@H](CO)OC(=O)CCCCCCCCCCCCCCC

The same reaction in each source database:
- BiGG PLDAGAT_PALM_PALM_PALM_PC_4_c (Phospholipid: diacylglycerol acyltransferase (16:0/16:0/16:0)): 1-18:0-2-lysophosphatidylcholine + Triacylglycerol (16:0/16:0/16:0) = 1,2-Diacyl-sn-glycerol (dihexadecanoyl, n-C16:0) + Phosphatidylcholine(18:0/16:0)
